Pathway figure: Interaction of integrins and TGFB signaling pathways
Paper: Extracellular matrix as a contextual determinant of transforming growth factor-β signaling in epithelial-mesenchymal transition and in cancer. Magdalena A Cichon, et al. Cell Adh Migr. 2014 Nov-Dec;8(6):588-594. PMC4594483, Figure 3
Candidate Homo sapiens genes, from OCR of the figure and alias matching: TGFB1, TGFB3, TGFB2

Caption: Interaction of integrins and TGF-β signaling pathways. (a) Integrin binding to latent TGF-β complexes can lead to release of active TGF-β. (b) Signaling from integrins or TGF-β receptors can stimulate expression of receptors or effectors of the other signaling pathway. (c) Activation of integrins or TGF-β receptors can lead to activation or inhibition of the other signaling receptor. (d) Cooperative signaling from integrins and TGF-β receptor may be necessary to stimulate phenotypic outcomes, including EMT.
